MNXR123145: DNA-(apurinic or apyrimidinic site) lyase

Reaction: a [DNA]-3'-alpha,beta-unsaturated aldehyde (MNXM1134907) + a 5'-phospho-[DNA] (MNXM14929) + a modified nucleobase (MNXM166798) = a pyrimidine base lesion in DNA (MNXM17151) + H2O (WATER)
Not balanced or not checked.
Compounds:
- a [DNA]-3'-alpha,beta-unsaturated aldehyde (MNXM1134907; metacycM:a-DNA-3-alpha-beta-unsaturated-aldehyde), C10H14O11P2*2, charge -2, SMILES [*]OP(=O)([O-])OC[C@H]1O[C@@H]([*])C[C@@H]1OP(=O)([O-])OC[C@H](O)/C=C/C=O
- a 5'-phospho-[DNA] (MNXM14929; metacycM:5-Phospho-DNA), C5H7O9P2*2, charge -3, SMILES [*]OP(=O)([O-])O[C@H]1C[C@H]([*])O[C@@H]1COP(=O)([O-])[O-]
- a modified nucleobase (MNXM166798; metacycM:Modified-Bases)
- a pyrimidine base lesion in DNA (MNXM17151; metacycM:Damaged-DNA-Pyrimidine)
- H2O (WATER; mnx:WATER), H2O, charge 0, SMILES [H]O[H]
EC numbers: 4.2.99.18 (DNA-(apurinic or apyrimidinic site) lyase)

The same reaction in each source database:
- MetaCyc RXN0-2601: a pyrimidine base lesion in DNA + H2O => a [DNA]-3'-alpha,beta-unsaturated aldehyde + a 5'-phospho-[DNA] + a modified nucleobase + H+
